lumacaftor
organism not stated, Comparative Toxicogenomics Database, MeSH C569105

Lumacaftor affects the localization of protein mutant form:
- SLC4A1 (PMID 23460825)

Lumacaftor results in increased expression of protein mutant form:
- SLC4A1 (PMID 23460825)
